Dimaprit
organism not stated, Comparative Toxicogenomics Database, MeSH D017259

Interactions in context:
- Dimaprit binds to and results in increased activity of HRH2 protein (PMID 16354729, 9324162)
- Dimaprit binds to and results in increased activity of HRH4 protein (PMID 17346280)
